Pathway figure: CD4+ follicular helper T cell infiltration predicts breast cancer survival
Paper: CD4+ follicular helper T cell infiltration predicts breast cancer survival . Chunyan Gu-Trantien, et al. J Clin Invest. 2013 Jul 1;123(7):2873-2892. PMC3696556, F5
Possible Homo sapiens genes, matched automatically to the figure's text: CD4, CD28, CTLA4, CD6, PAG1, LAT, FYN, CARD11, LCK, CSK, STIM1, SKAP1, ZAP70, PDK1, CAMK4, ITK, PTPN4, AKT3, RASGRP2, BCL10, MALT1, C3, DUSP5, NFKBIE, REL, FOS, JUN, BATF, IL2RA, TNFRSF9, ICOS, CD200, BTLA, CD80, CD86, GRAP, CRTAM, LGALS3, PDCD1, CD38, CD27, TRAT1, SIT1

Caption: Schematic representation of TCR/CD3 pathway and coreceptor gene expression derived as in Figure . Genes altered in extensively (Ext) compared with minimally (Min) infiltrated tumors are shown.
